Rhodopinal <=> Rhodopinal glucoside
KEGG reaction R07843

Equation:
Rhodopinal <=> Rhodopinal glucoside

Compounds:
Rhodopinal (C16270, C40H56O2)
Rhodopinal glucoside (C16271, C46H66O7)

Substrate-product pairs:
Rhodopinal / Rhodopinal glucoside (RC00262)

Pathways:
Carotenoid biosynthesis (map00906)
